Organism: Homo sapiens
Source: CORUM
Purification: anti bait coimmunoprecipitation; cosedimentation through density gradient
Reference: PMID 9159119

Subunits (26):
- BRCA1 (BRCA1 DNA repair associated): Breast cancer type 1 susceptibility protein
- ERCC2 (ERCC excision repair 2, TFIIH core complex helicase subunit): General transcription and DNA repair factor IIH helicase subunit XPD
- ERCC3 (ERCC excision repair 3, TFIIH core complex helicase subunit): General transcription and DNA repair factor IIH helicase/translocase subunit XPB
- GTF2B (general transcription factor IIB): Transcription initiation factor IIB
- GTF2E1 (general transcription factor IIE subunit 1): General transcription factor IIE subunit 1
- GTF2E2 (general transcription factor IIE subunit 2): Transcription initiation factor IIE subunit beta
- GTF2F1 (general transcription factor IIF subunit 1): General transcription factor IIF subunit 1
- GTF2F2 (general transcription factor IIF subunit 2): General transcription factor IIF subunit 2
- GTF2H1 (general transcription factor IIH subunit 1): General transcription factor IIH subunit 1
- GTF2H2 (general transcription factor IIH subunit 2): General transcription factor IIH subunit 2
- GTF2H3 (general transcription factor IIH subunit 3): General transcription factor IIH subunit 3
- GTF2H4 (general transcription factor IIH subunit 4): General transcription factor IIH subunit 4
- MED21 (mediator complex subunit 21): Mediator of RNA polymerase II transcription subunit 21
- POLR2A (RNA polymerase II subunit A): DNA-directed RNA polymerase II subunit RPB1
- POLR2B (RNA polymerase II subunit B): DNA-directed RNA polymerase II subunit RPB2
- POLR2C (RNA polymerase II subunit C): DNA-directed RNA polymerase II subunit RPB3
- POLR2D (RNA polymerase II subunit D): DNA-directed RNA polymerase II subunit RPB4
- POLR2E (RNA polymerase II, I and III subunit E): DNA-directed RNA polymerases I, II, and III subunit RPABC1
- POLR2F (RNA polymerase II, I and III subunit F): DNA-directed RNA polymerases I, II, and III subunit RPABC2
- POLR2G (RNA polymerase II subunit G): DNA-directed RNA polymerase II subunit RPB7
- POLR2H (RNA polymerase II, I and III subunit H): DNA-directed RNA polymerases I, II, and III subunit RPABC3
- POLR2I (RNA polymerase II subunit I): DNA-directed RNA polymerase II subunit RPB9
- POLR2J (RNA polymerase II subunit J): DNA-directed RNA polymerase II subunit RPB11-a
- POLR2K (RNA polymerase II, I and III subunit K): DNA-directed RNA polymerases I, II, and III subunit RPABC4
- POLR2L (RNA polymerase II, I and III subunit L): DNA-directed RNA polymerases I, II, and III subunit RPABC5
- TBP (TATA-box binding protein): TATA-box-binding protein

Complex: BRCA1-RNA polymerase II complex
The Brca1 tumor supressor protein is associated with the transcription process.
Functions: DNA binding; nucleus; DNA-templated transcription
Disease: BRCA1 is involved in breast cancer.
